Tssk5: innate immunity interactions
Curated in InnateDB. Organism: Mus musculus.

Complex of 291 interactors (physical association; G3bp1 rna, Mug1 rna, Sepsecs rna, Kif24 rna, Rtn3 rna, Tmem210 rna, Bpifb5 rna, Bcas1 rna, Mamld1 rna, 4933411K16Rik rna, Mfge8 rna, Tead3 rna, Cope rna, P4htm rna, Dnttip1 rna, Rab11fip2 rna, Dnajc10 rna, Src rna, Fbxo28 rna, Fstl4 rna, Mrpl15 rna, Zc3h10 rna, Mob3b rna, Mt4 rna, Bdkrb1 rna, Hmox1 rna, 6030452D12Rik rna, Ubr3 rna, Ikbke rna, Ctnna1 rna, Dcaf7 rna, Kndc1 rna, Camk1g rna, Dcaf5 rna, Hira rna, Ranbp2 rna, Kpnb1 rna, Mink1 rna, BC025446 rna, 1700019G17Rik rna, Ddx17 rna, Taar9 rna, Pgf rna, Mapk8ip2 rna, Rps2 rna, Slc25a4 rna, Chid1 rna, Slc25a1 rna, Pycrl rna, Tmprss3 rna, Gm6460 rna, Draxin rna, Tnxb rna, Fus rna, Rangap1 rna, Stk17b rna, Gtpbp6 rna, Fgfr4 rna, Miox rna, 2310061C15Rik rna, Tnrc6c rna, Nlrc5 rna, Epn1 rna, Dlst rna, Neu1 rna, Asb13 rna, Rere rna, Luc7l2 rna, Srsf1 rna, Ccnc rna, Ebf4 rna, Chd4 rna, Mknk2 rna, Hadh rna, Scarf2 rna, 2310036O22Rik rna, Acsf2 rna, Cxcr4 rna, Ddi2 rna, Mtch2 rna, Zfp692 rna, Ifngr2 rna, March6 rna, Rundc3a rna, Snhg3 rna, Kpna2 rna, Sox15 rna, BC005537 rna, Hdac10 rna, Pcsk7 rna, Npm3 rna, Pfkl rna, Gabarap rna, Serpina10 rna, Ddx51 rna, Sdk2 rna, Csnk1g2 rna, Pi4ka rna, Rnf115 rna, Sumo3 rna, Gnpat rna, Masp2 rna, Tbrg4 rna, Vamp2 rna, Sdf2l1 rna, Alg9 rna, Cth rna, Parvg rna, Tssk5 rna, Sh3rf1 rna, Zranb2 rna, Sec24c rna, Recql5 rna, Psmd6 rna, Parl rna, Rsl24d1 rna, Rnf5 rna, Mdn1 rna, Rab4b rna, Rexo1 rna, Thumpd3 rna, Atp13a2 rna, Pou2af1 rna, Timm23 rna, Chd3 rna, Tmbim6 rna, Ifrd2 rna, Srsf5 rna, Gnas rna, Smg5 rna, Hnrnpab rna, Mal rna, Pex19 rna, Srpr rna, Rnf4 rna, Olfr1163 rna, Traf2 rna, Bap1 rna, Aspa rna, Shisa5 rna, Acaca rna, Ddx50 rna, Olfr684 rna, Rbx1 rna, Coq6 rna, Dtnb rna, Eif4g1 rna, Morc2a rna, Opn5 rna, Anapc2 rna, Lrrc33 rna, Rabggtb rna, Pdia6 rna, Tcf3 rna, Glt8d1 rna, Wdr61 rna, Inhbb rna, Adnp2 rna, Ilf3 rna, Ubp1 rna, Ranbp3 rna, R3hdm1 rna, Mcm7 rna, Xrn2 rna, Hiat1 rna, Mcm4 rna, Pa2g4 rna, P2rx4 rna, Dand5 rna, Slc29a1 rna, Elovl1 rna, Ccna2 rna, Rbm38 rna, Dtymk rna, Appbp2 rna, ORF61 rna, Mef2d rna, Mkrn1 rna, Tkt rna, Ddx49 rna, Dgkz rna, Amy1 rna, Nat10 rna, Ankzf1 rna, Cabin1 rna, Ptp4a2 rna, Lactb2 rna, Pml rna, Imp3 rna, Polr2d rna, Bst2 rna, Emd rna, 2010204K13Rik rna, D4Wsu53e rna, Lrrc71 rna, Rcl1 rna, Arhgap23 rna, Ahcy rna, Bhlhe40 rna, Cyb5r1 rna, Bag3 rna, Ivns1abp rna, Lphn1 rna, Ak2 rna, Spcs3 rna, Tug1 rna, Nedd8 rna, B4galt1 rna, Pitpnm2 rna, 2410001C21Rik rna, Actc1 rna, Rasal1 rna, Rnf123 rna, TDPOZ1 rna, 1300001I01Rik rna, Xrcc6bp1 rna, Rer1 rna, Cyb5b rna, Pcnp rna, Stmn1 rna, Nup62 rna, Gna11 rna, Ncapd2 rna, Dpp7 rna, Vipas39 rna, Arfgap1 rna, Cd72 rna, Mll2 rna, Klhdc2 rna, Mll3 rna, Rmnd1 rna, 2810008D09Rik rna, Wdr77 rna, Slc35c2 rna, Tlk2 rna, Pdcd6 rna, Irf3 rna, Rgl2 rna, Rrnad1 rna, Clk1 rna, BC005624 rna, Zcchc17 rna, Fermt3 rna, Dync1li1 rna, Ing4 rna, Ace rna, Mettl22 rna, Tef rna, Dnaja3 rna, Pafah1b3 rna, Pdcd11 rna, Atp2a1 rna, Sall1 rna, Ctsa rna, Atg4d rna, Rbm6 rna, Slc25a12 rna, Psmb7 rna, Dctn2 rna, Ino80 rna, Chtop rna, Fbxl3 rna, Bmi1 rna, Csnk1d rna, Arl1 rna, Clcn4-2 rna, Tuba3a rna, Oxct1 rna, Trim25 rna, Tbc1d23 rna, Pnp rna, Mbtd1 rna, Trim11 rna, Akt3 rna, Kif1c rna, Prpsap1 rna, Smap2 rna, Larp1 rna, Olfr456 rna, Supt4h1 rna, Spata2 rna, Uhrf1bp1l rna, Sae1 rna). rna immunoprecipitation, B cell, spleen, PMID 23553835